EC 5.3.4.1: protein disulfide-isomerase (BRENDA) (part 5 of 20)
Reaction: catalyses the rearrangement of -S-S- bonds in proteins

Substrates and products (continued):
- presence of protein disulfide isomerase on the surface of platelet-derived microparticles. Enzyme is catalytically active and capable of both promoting platelet aggregation and disrupting insulin signaling. Platelet-derived microparticles increase the initial rates of aggregation by 4fold and the pro-aggregatory activity of micrparticles can be attenuated with an anti-PDI antibody. Anti-PDI antibodies are able to block the degradation of insulin, thereby restoring insulin signaling; Homo sapiens [Raturi 2008]
- protein disulfide isomerase has a concentration-dependent chaperone-activity and inhibits the aggregation of rhodanese, which has no disulfide bonds; Saccharomyces cerevisiae [Wang 2008a]
- recombinant GmPDIL-3a and GmPDIL-3b do not function as oxidoreductases or as molecular chaperones in vitro, although a proportion of each protein formed complexes in both thiol-dependent and thiol-independent ways in the endoplasmic reticulum. GmPDIL-3a and GmPDIL-3b have no stimulatory effect on the oxidative refolding of RNase A by GmPDIL-1 and GmPDIL-2 when mixed together, further confirming that the functional properties of GmPDIL-3a and GmPDIL-3b are probably unique; Glycine max [Iwasaki 2009]
- recombinant human PDI does not influence factor X activation by factor VIIa soluble tissue factor; Homo sapiens [Persson 2008]
- reduced protein disulfide isomerase activates initiator protein tissue factor by isomerzation of a mixed disulfide and a free thiol to an intramolecular disulfide; Homo sapiens [Reinhardt 2008]
- study on the interaction of disulfide dyes 2-[(2,4-dinitrophenyl)amino]-3-sulfanylpropanoic acid and 8-[[7,12-diammonio-2-(1H-imidazo[2,1-c][1,2,4]benzotriazin-10-ium-8-yl)-6,13-dioxo-5,14-dioxa-9,10-dithia-2-azahexadecan-16-yl](methyl)amino]-1H-imidazo[2,1-c][1,2,4]benzotriazin-10-ium; Bos taurus [Fernandes 2011]
- substrate disulfide bonds, overview, the AppA homologue Agp, a periplasmic phosphatase, lacks nonconsecutive disulfide bonds and is no substrate for DsbC; Escherichia coli [Berkmen 2005]
- substrate specificity of PDI; Homo sapiens, Rattus norvegicus, Bos taurus [Wilkinson 2004]
- the active-site cysteine residues of the functional domains, Trx-domains, are essential for catalysis of disulfide bond formation in polypeptides and proteins, such as the bacterial alkaline phosphatase; Entamoeba histolytica [Mares 2009]
- the enzyme catalyzes dithiol-disulfide exchange reactions with an essential -C-P-Y-C- active site motif with catalytic C35 and C146, enzyme shows oxidative, reductive, and isomerase activities as well as ATPase activity, the latter being related to the enzyme's chaperone function; Pyrococcus furiosus [Pedone 2004]
- the enzyme catalyzes the oxidation, reduction, and isomerization of secretory proteins and plasma membrane proteins, substrate specificity, the enzyme contains a WCGHC active site, overview; Homo sapiens [Maattanen 2006]
- the enzyme has a modular structure with four thioredoxin-like domains, a, b, b', and a', along with a C-terminal extension. The homologous a and a' domains contain one cysteine pair in their active site directly involved in thiol-disulfide exchange reactions, while the b' domain putatively provides a primary binding site for unstructured regions of the substrate polypeptides, mechanistic model of PDI action, overview. The a' domain transfers its own disulfide bond into the unfolded protein accommodated on the hydrophobic surface of the substrate-binding region, which consequently changes into a closed form releasing the oxidized substrate, domain arrangements and redox behaviour, overview; Humicola insolens [Serve 2010]
- the enzyme has oxidative folding activity; Arabidopsis thaliana [Fan 2018]
- the enzyme is a potent oxido-reductase and facilitates the disulfide-dependent conformational folding of EBA-175, the enzyme contain two CGHC active sites within two thioredoxin domains; Plasmodium falciparum, Plasmodium berghei, Plasmodium vivax, Plasmodium knowlesi, Plasmodium berghei ANKA, Plasmodium knowlesi H, Plasmodium vivax Sal1 [Mahajan 2006]
- the enzyme is a potent oxido-reductase and facilitates the disulfide-dependent conformational folding of EBA-175, the enzyme contains two CGHC active sites within two thioredoxin domains; Plasmodium yoelii [Mahajan 2006]
- the enzyme mediates conformational changes by thiol-disulfide exchange; Mus musculus [Ellerman 2006]
- the enzyme renatures denatured RNase A; Rattus norvegicus [Pal 2010]
- the enzyme shows disulfide exchange activity; Homo sapiens [Bell 2007]
- the enzyme shows disulfide oxidase/isomerase, reductase, and chaperone activities, overview; Plasmodium falciparum [Mouray 2007]
- the enzyme shows disulfide reduction and chaperone activities and contains a WCGHC active site, overview, tertiary structure and function analysis under pressure conditions above 100 MPa, overview; Bos taurus [Ado 2006]
- the enzyme shows disulfide reduction and chaperone activities, it facilitates the folding of secreted proteins with multiple disulfide bonds by catalyzing disulfide-bond rearrangement; Escherichia coli [Yeh 2007]
- the enzyme shows dithiol-disulfide-oxidoreductase activity, and contains a conserved WCGHC active site and two thioredoxin domains; Amblyomma variegatum [Knizetova 2006]
- the enzyme shows hormone binding activity, e.g. of L-T3 and 17beta-estradiol hormones; Rattus norvegicus [Hiroi 2006]
- the enzyme shows oxidase and isomerase activities, overview; Conus marmoreus [Wang 2007]
- the enzyme's isomerase activity comprises disulfide reduction, refolding, and oxidation of thiols requiring all four thioredoxin-folded domains in tandem link plus the C-terminal acidic extension; Mus musculus, Homo sapiens, Rattus norvegicus [Okada 2010]
- the four domains a, b, b', and a' show cooperative properties in both isomerase and chaperone functions of PDi; Homo sapiens [Li 2005]
- the isozymes catalyze refolding of reduced and denatured lysozyme; Sus scrofa [Akama 2010]
- the nucleophilic C36 thiol of the protein disulfide isomerase a domain is positioned over the N-terminus of the alpha2 helix. The H38 amide in the reduced enzyme exhibits a maximum rate of exchange at pH 5 due to efficient general base catalysis by the neutral imidazole of its own side chain and suppression of its exchange by the ionization of the C36 thiol. Ionization of this thiol and deprotonation of the H38 side chain suppress the C39 amide hydroxide-catalyzed exchange by a million-fold. The electrostatic potential within the active site stabilizes the two distinct transition states that lead to substrate reduction and oxidation; Homo sapiens [Hernandez 2008]
- the single domain PDI-1 and the class 1 PDI-2 of the organism both posses isomerase activity, but only the single domain PDI has reducing activity; Trypanosoma brucei [Rubotham 2005]
- the yPDI enzyme family members Mpd1p, Mpd2p, and Eug1p show high chaperone activity, but low isomerase activity compared to PDI, isomerase activity is assayed using the insulin/glutathione coupled assay, chaperone activity is also measured utilizing mastoparan as substrate; Saccharomyces cerevisiae, Saccharomyces cerevisiae trg1/TRG1 [Kimura 2004]
- Agp mutant -> ? (folding of Agp mutant, DsbC, mutant of Agp, an AppA homologue, containing the AppA nonconsecutive disulfide bond); Escherichia coli [Berkmen 2005]
- alkaline protease inhibitor -> ? (folding and rearrangement of alkaline protease inhibitor, PDI contains 2 cysteine residues in the active site which are involved in rearrangement of disulfide bonds by function in thiol/disulfide exchange); Streptomyces sp., Streptomyces sp. NCIM 5127 [Pandhare 2004]
- alpha-globulin -> ? (PDIL1-1 facilitates the oxidative folding of alpha-globulin); Oryza sativa [Onda 2011]
- alpha-synuclein -> ?; Humicola insolens [Yagi-Utsumi 2015]
- apolipoprotein B -> ?; Homo sapiens [Freedman 2017]
- bovine pancreatic trypsin inhibitor -> ?; Homo sapiens [Watanabe 2014]
- cholera toxin -> ? (reduced (but not oxidized) protein-disulfide isomerase displaces the cholera toxin A1 subunit from the holotoxin without unfolding the A1 subunit); Bos taurus [Taylor 2011]
- citrate synthase -> stabilized citrate synthase (DsbG suppresses aggregation of luciferase at 43°C, enzyme has both PDI and chaperone activity); Escherichia coli [Shao 2000]
- conotoxin lt14a -> ?; Conus caracteristicus, Conus coronatus, Conus ebraeus, Conus lividus, Conus miles, Conus quercinus, Conus striatus, Conus tessulatus, Conus textile, Conus varius, Conus vexillum, Conus planorbis [Wang 2017]
- conotoxins sTx3.1 -> ? (disulfide formation, macromolecular crowding has little effect on the protein disulfide isomerase-catalyzed oxidative folding and disulfide isomerization of conotoxin); Conus marmoreus [Wang 2007]
- conotoxins tx3a -> ? (disulfide formation, macromolecular crowding has little effect on the protein disulfide isomerase-catalyzed oxidative folding and disulfide isomerization of conotoxin); Conus marmoreus [Wang 2007]
- creatine kinase -> ? (refolding of creatine kinase, creatine kinase substrate is denatured by 3 M guanidine-HCl, catalysis of creatine kinase refolding by PDI involves disulfide cross-link and dimer to tetramer switch, PDI suppresses aggregation of denatured inactive casein kinase); Homo sapiens [Zhao 2005]
- D-glyceraldehyde 3-phosphate dehydrogenase -> ?; Homo sapiens [Watanabe 2014]
- degenerated RNase type III -> ? (refolding of degenerated RNase type III, bovine pancreatic substrate, recombinant GST-tagged PDI, the coupled-assay method involves reduction of insulin in presence of DTT); Trypanosoma brucei [Rubotham 2005]
- denatured D-glceraldehyde-3-phosphate dehydrogenase -> refolded D-glceraldehyde-3-phosphate dehydrogenase (interaction of PDI with cyclophilin B increases its chaperone activity); Bos taurus [Horibe 2002]
- denatured D-glyceraldehyde-3-phosphate dehydrogenase -> refolded D-glyceraldehyde-3-phosphate dehydrogenase (chaperone activity of PDI); Homo sapiens [Sun 2000]
- denatured eclosion hormone -> active eclosion hormon (PDI acts as a chaperone and refolds the insect neuropeptide eclosion hormone); Bos taurus [Fujita 2001]
- denatured lysozyme -> ? (PDI catalyzes the formation, rearrangement, and breakage of disulfide bonds, oxidative refolding by PDI almost completely restores lysozyme activity, overview); Humicola insolens [Nohara 2007]
- denatured lysozyme -> native lysozyme; Conus caracteristicus, Conus coronatus, Conus ebraeus, Conus lividus, Conus miles, Conus quercinus, Conus striatus, Conus tessulatus, Conus textile, Conus varius, Conus vexillum, Conus planorbis [Wang 2017]
- denatured rhodanese -> ? (PDI exhibits chaperone activity with rhodanese); Homo sapiens [Wang 2010]
- denatured rhodanese -> refolded rhodanese (interaction of PDI with cyclophilin B increases its chaperone activity); Bos taurus [Horibe 2002]
- denatured RNase A -> ? (recombinant CYO1 renatures RNase A); Arabidopsis thaliana [Shimada 2007]
- denatured Rnase A -> active Rnase A; Glycine max [Kamauchi 2008]
- denatured-reduced lysozyme -> ? (oxidase activity of PDI); Entamoeba histolytica [Ramos 2011]
- dieosin glutathione disulfide -> eosin glutathione sulfide; Homo sapiens [Caba 2018]
- envelope glycoprotein 120 -> envelope glycoprotein 120 (i.e. human immunodeficiency virus gp120); Homo sapiens [Barbouche 2003]
- estrogen receptor alpha -> ? (i.e. ERalpha, PDI colocalizes with ERalpha in MCF-7 nuclei, alters ERalpha conformation, enhances the ERalpha-estrogen response element interaction in the absence and presence of an oxidizing agent, influences the ability of ERalpha to mediate changes in gene expression, and associates with promoter regions of two endogenous estrogen-responsive genes, overview); Homo sapiens [Schultz-Norton 2006]
- folded cholera toxin -> unfolded cholera toxin (PDI binds in the reduced state to the A chain of cholera toxin, in the oxidized state it releases it, PDI may be involved in the retrograde protein transport into the cytosol); Saccharomyces cerevisiae [Tsai 2001]
- glycoprotein 120 -> glycoprotein 120 (PDI may play a role in HIV-1 infection by reducing HIV-1 envelope glycoprotein 120); Bos taurus [Gallina 2002]
- GSSG -> GSH (disulfide reduction of GSSG, the disulfide reduction activity of both PDI-thioredoxin reductase and PDI-DTT is reduced); Bos taurus [Bellisola 2004]
- insulin + DTT -> ? (bovine substrate, reductase activity with DTT); Amblyomma variegatum [Knizetova 2006]
- insulin -> ?; Leishmania amazonensis, Homo sapiens, Bos taurus, Oryza sativa Japonica Group, Populus trichocarpa x Populus deltoides [Hong 2007, Popescu 2010, Dickerhof 2011, Onda 2014, Watanabe 2014, Selles 2017]
- insulin -> ? (PDI exhibits reductase activity with insulin); Homo sapiens [Wang 2010]
- insulin -> ? (bovine substrate, reduction of disulfide bonds); Plasmodium falciparum [Mouray 2007]
- insulin -> ? (disulfide-bond reduction in substrate insulin, reduction activity by Holmgren's turbimetric method); Pyrococcus furiosus [Pedone 2004]
- insulin -> ? (recombinant CYO1 accelerates disulfide bond reduction in the model substrate insulin); Arabidopsis thaliana [Shimada 2007]
- insulin -> ? (reductase activity of PDI); Entamoeba histolytica [Ramos 2011]
- insulin -> ? (reduction of disulfide bonds); Neospora caninum [Mueller 2008]
- insulin -> ? (reduction of insulin disulfide bonds); Schizosaccharomyces pombe, Schizosaccharomyces pombe 972 [Kim 2006]
- insulin -> ? (reduction of insulin, turbidometry assay including glutathione reduction and alkylation of 4-acetamido-4'-maleimidyl-stilbene-2,2'-disulfonate, as well as treatment with DTT and iodoacetamide or iodoacetate for subsequent insulin reduction, isomerase activity, overview); Bos taurus [Liu 2004]
- insulin -> ? (reduction of sidulfide bonds); Bos taurus [Ado 2006]
- insulin -> reduced insulin; Homo sapiens, Rattus norvegicus [Yang 2014, Kaplan 2015]
- Insulin-(SS) + dithiothreitol -> Insulin-(SH)2 + oxidized dithiothreitol; Dickeya chrysanthemi [Shevchik 1994]
- Insulin-(SS) + GSH -> Insulin-(SH)2 + GSSG; Bos taurus, Rattus norvegicus, Humicola insolens, Homo sapiens [Morjana 1991, Gilbert 1998, Kajino 1998, Mandel 1993, Tsibris 1989]
- integrin alphaIIb -> ?; Mesocricetus auratus [Leader 2015]
- integrin beta3 -> ?; Mesocricetus auratus [Leader 2015]
- kalata B1 -> ? (and derivatives, PDI dramatically enhanced the correct oxidative folding of linear and cyclic kalata B1 at physiological pH, determination of folding intermediates); Oldenlandia affinis [Gruber 2007]
- lactate dehydrogenase -> ? (reactivation of self-aggregated denatured lactate dehydrogenase, guanidine HCl-denatured LDH, chaperone activity, both recombinant wild-type PDI and mutant abb'a' interact with self-aggregated lactate dehydrogenase enhancing LDH reactivation and reducing aggregation); Homo sapiens [Tian 2004]
- luciferase -> stabilized luciferase (DsbG suppresses aggregation of luciferase at 43°C, enzyme has both PDI and chaperone activity); Escherichia coli [Shao 2000]
- lysozyme -> ? (PDI exhibits both chaperone and antichaperone activities when catalyzing the refolding of reduced/denatured lysozyme in HEPES buffer, effect of macromolecular crowding on the PDI-catalyzed folding, overview); Conus marmoreus [Wang 2007]
- lysozyme -> aggregated lysozyme (PDI has antichaperone activity facilitating protein aggregation); Rattus norvegicus [Sideraki 2000]
- NADP malate dehydrogenase -> ? (substrate for isoform PDI-M only); Populus trichocarpa x Populus deltoides [Selles 2017]
- NADPH thioredoxin reductase -> ?; Populus trichocarpa x Populus deltoides [Selles 2017]
- NRCSQGSCWN -> ?; Arabidopsis thaliana [Remelli 2017]
- NRCSQGSCWN -> ? (disulfide-bond formation within the thiol substrate peptide NRCSQGSCWN, oxidation activity requires GSH/GSSG); Pyrococcus furiosus [Pedone 2004]
- NRCSQGSCWN -> NRCSQGSCWN; Homo sapiens [Alanen 2003, Lappi 2003]
- oxidized insulin + dithiothreitol -> reduced insulin (gPDI-2, low activity with gPDI-3, no activity with gPDI-1); Giardia intestinalis [Knodler 1999]
- oxidized insulin -> reduced insulin; Arabidopsis thaliana [Remelli 2017]
- oxidoreductase Ero1 -> ? (disulfide bond formation in the oxidoreductase Ero1, endoplasmic reticular protein interacts with PDILT); Mus musculus [van Lith 2005]
- peroxiredoxin -> ?; Populus trichocarpa x Populus deltoides [Selles 2017]
- phytase -> ? (folding of phytase, i.e. AppA, substrate from Escherichia coli, contains 3 consecutive and 1 nonconsecutive disulfide bonds, DsbC, no activity of DsbC with an AppA mutant C155S/C430S lacking the nonconsecutive disulfide bond); Escherichia coli [Berkmen 2005]
- Pipe -> ? (processing and targeting of Pipe, Pipe is an essential Golgi transmembrane-O-sulfotransferase, protein disulfide isomerase-related chaperone Wind is required for processing and correct targeting of the substrate, mapping of multiple substrate binding sites in Pipe, one enzyme site in vicinity of an exposed cluster of tyrosine residues within the thioredoxin fold domain is essential for activity, a second enzyme site in the enzyme's D-domain is also necessary for processing activity, but competitive to the thioredoxin fold domain residue, overview); Drosophila melanogaster [Barnewitz 2004]
- procollagen I -> ?; Homo sapiens [Freedman 2017]
- procollagen III -> ?; Homo sapiens [Freedman 2017]
- Proteins -> Proteins; Escherichia coli, Gallus gallus, Bacteria, eukaryota, Homo sapiens, Rattus norvegicus, Saccharomyces cerevisiae, Bos taurus, Oryctolagus cuniculus, Trypanosoma brucei [Guddat 1998, Freeman 1994]
- Proteins -> Proteins (cosubstrate dithiothreitol can be replaced by GSH, cysteamine, 2-mercaptoethanol, thioglycollic acid or L-Cys, but at significantly higher concentrations; product: with correct disulfide bonds); Bos taurus [Hillson 1980]
- Proteins -> Proteins (cosubstrate: DTT, 2-mercaptoethanol, GSH, or Cys; product: with correct disulfide bonds); Saccharomyces cerevisiae, Bos taurus [Mizunaga 1990]

References:
[Hillson 1980] Hillson, D.A.; Freedman, R.B. Resolution of protein disulphide-isomerase and glutathione-insulin transhydrogenase activities by covalent chromatography (1980), Biochem. J., 191, 373-388.
[Morjana 1991] Morjana, N.A.; Gilbert, H.F. Effect of protein and peptide inhibitors on the activity of protein disulfide isomerase (1991), Biochemistry, 30, 4985-4990.
[Gilbert 1998] Gilbert, H.F. Protein disulfide isomerase (1998), Methods Enzymol., 290, 26-50.
[Kajino 1998] Kajino, T.; Miyazaki, C.; Asami, O.; Hirai, M.; Yamada, Y.; Udaka, S. Thermophilic fungal protein disulfide isomerase (1998), Methods Enzymol., 290, 50-59.
[Mizunaga 1990] Mizunaga, T.; Katakura, Y.; Miura, T.; Maruyama, Y. Purification and characterization of yeast protein disulfide isomerase (1990), J. Biochem., 108, 846-851.
[Shevchik 1994] Shevchik, V.E.; Condemine, G.; Robert-Baudouy, J. Characterization of DsbC, a periplasmic protein of Erwinia chrysantemi and Escherichia coli with disulfide isomerase activity (1994), EMBO J., 13, 2007-2012.
[Mandel 1993] Mandel, R.; Ryser, H.J.P.; Ghani, F.; Wu, M.; Peak, D. Inhibition of a reductive function of the plasma membrane by bacitracin and antibodies against protein disulfide-isomerase (1993), Proc. Natl. Acad. Sci. USA, 90, 4112-4116.
[Tsibris 1989] Tsibris, J.C.M.; Hunt, L.T.; Ballejo, G.; Barker, W.C.; Toney, L.J.; Spellacy, W.N. Selective inhibition of protein disulfide isomerase by estrogens (1989), J. Biol. Chem., 264, 13967-13970.
[Guddat 1998] Guddat, L.W.; Bardwell, J.C.A.; Martin, J.L. Crystal structures of reduced and oxidized DsbA: investigation of domain motion and thiolate stabilization (1998), Structure, 6, 757-767.
[Freeman 1994] Freeman, R.B.; Hirst, T.R.; Tuite, M.F. Protein disulphide isomerase: building bridges in protein folding (1994), Trends Biochem. Sci., 19, 331-336.
[Sideraki 2000] Sideraki, V.; Gilbert, H.F. Mechanism of the antichaperone activity of protein disulfide isomerase: facilitated assembly of large, insoluble aggregates of denatured lysozyme and PDI (2000), Biochemistry, 39, 1180-1188.
[Sun 2000] Sun, X.X.; Dai, Y.; Liu, H.P.; Chen, S.M.; Wang, C.C. Contributions of protein disulfide isomerase domains to its chaperone activity (2000), Biochim. Biophys. Acta, 1481, 45-54.
[Tsai 2001] Tsai, B.; Rodighiero, C.; Lencer, W.I.; Rapoport, T.A. Protein disulfide isomerase acts as a redox-dependent chaperone to unfold cholera toxin (2001), Cell, 104, 937-948.
[Fujita 2001] Fujita, N.; Yoshida, M. Efficient folding of the insect neuropeptide eclosion hormone by protein disulfide isomerase (2001), J. Biochem., 130, 575-580.
[Horibe 2002] Horibe, T.; Yosho, C.; Okada, S.; Tsukamoto, M.; Nagai, H.; Hagiwara, Y.; Tujimoto, Y.; Kikuchi, M. The chaperone activity of protein disulfide isomerase is affected by cyclophilin B and cyclosporin A in vitro (2002), J. Biochem., 132, 401-407.
[Knodler 1999] Knodler, L.A.; Noiva, R.; Mehta, K.; McCaffery, J.M.; Aley, S.B.; Svard, S.G.; Nystul, T.G.; Reiner, D.S.; Silberman, J.D.; Gillin, F.D. Novel protein-disulfide isomerases from the early-diverging protist Giardia lamblia (1999), J. Biol. Chem., 274, 29805-29811.
[Shao 2000] Shao, F.; Bader, M.W.; Jakob, U.; Bardwell, J.C. DsbG, a protein disulfide isomerase with chaperone activity (2000), J. Biol. Chem., 275, 13349-13352.
[Gallina 2002] Gallina, A.; Hanley, T.M.; Mandel, R.; Trahey, M.; Broder, C.C.; Viglianti, G.A.; Ryser, H.J. Inhibitors of protein-disulfide isomerase prevent cleavage of disulfide bonds in receptor-bound glycoprotein 120 and prevent HIV-1 entry (2002), J. Biol. Chem., 277, 50579-50588.
[Alanen 2003] Alanen, H.I.; Williamson, R.A.; Howard, M.J.; Lappi, A.K.; Jaentti, H.P.; Rautio, S.M.; Kellokumpu, S.; Ruddock, L.W. Functional characterization of ERp18, a new endoplasmic reticulum-located thioredoxin superfamily member (2003), J. Biol. Chem., 278, 28912-28920.
[Barbouche 2003] Barbouche, R.; Miquelis, R.; Jones, I.M.; Fenouillet, E. Protein-disulfide isomerase-mediated reduction of two disulfide bonds of HIV envelope glycoprotein 120 occurs post-CXCR4 binding and is required for fusion (2003), J. Biol. Chem., 278, 3131-3136.
[Lappi 2003] Lappi, A.K.; Lensink, M.F.; Alanen, H.I.; Salo, K.E.H.; Lobell, M.; Juffer, A.H.; Ruddock, L.W. A conserved arginine plays a role in the catalytic cycle of the protein disulphide isomerases (2003), J. Mol. Biol., 335, 283-295.
[Kimura 2004] Kimura, T.; Hosoda, Y.; Kitamura, Y.; Nakamura, H.; Horibe, T.; Kikuchi, M. Functional differences between human and yeast protein disulfide isomerase family proteins (2004), Biochem. Biophys. Res. Commun., 320, 359-365.
[Bellisola 2004] Bellisola, G.; Fracasso, G.; Ippoliti, R.; Menestrina, G.; Rosen, A.; Solda, S.; Udali, S.; Tomazzolli, R.; Tridente, G.; Colombatti, M. Reductive activation of ricin and ricin A-chain immunotoxins by protein disulfide isomerase and thioredoxin reductase (2004), Biochem. Pharmacol., 67, 1721-1731.
[Wilkinson 2004] Wilkinson, B.; Gilbert, H.F. Protein disulfide isomerase (2004), Biochim. Biophys. Acta, 1699, 35-44.
[Liu 2004] Liu, X.W.; Sok, D.E. Inactivation of protein disulfide isomerase by alkylators including alpha,beta-unsaturated aldehydes at low physiological pHs (2004), Biol. Chem., 385, 633-637.
[Pedone 2004] Pedone, E.; Ren, B.; Ladenstein, R.; Rossi, M.; Bartolucci, S. Functional properties of the protein disulfide oxidoreductase from the archaeon Pyrococcus furiosus: a member of a novel protein family related to protein disulfide-isomerase (2004), Eur. J. Biochem., 271, 3437-3448.
[Barnewitz 2004] Barnewitz, K.; Guo, C.; Sevvana, M.; Ma, Q.; Sheldrick, G.M.; S๖ling, H.D.; Ferrari, D.M. Mapping of a substrate binding site in the protein disulfide isomerase-related chaperone Wind based on protein function and crystal structure (2004), J. Biol. Chem., 279, 39829-39837.
[Tian 2004] Tian, R.; Li, S.J.; Wang, D.L.; Zhao, Z.; Liu, Y.; He, R.Q. The acidic C-terminal domain stabilizes the chaperone function of protein disulfide isomerase (2004), J. Biol. Chem., 279, 48830-48835.
[Rubotham 2005] Rubotham, J.; Woods, K.; Garcia-Salcedo, J.A.; Pays, E.; Nolan, D.P. Characterization of two protein disulfide isomerases from the endocytic pathway of bloodstream forms of Trypanosoma brucei (2005), J. Biol. Chem., 280, 10410-10418.
[Berkmen 2005] Berkmen, M.; Boyd, D.; Beckwith, J. The nonconsecutive disulfide bond of Escherichia coli phytase (AppA) renders it dependent on the protein-disulfide isomerase, DsbC (2005), J. Biol. Chem., 280, 11387-11394.
[Zhao 2005] Zhao, T.J.; Ou, W.B.; Xie, Q.; Liu, Y.; Yan, Y.B.; Zhou, H.M. Catalysis of creatine kinase refolding by protein disulfide isomerase involves disulfide cross-link and dimer to tetramer switch (2005), J. Biol. Chem., 280, 13470-13476.
[van Lith 2005] van Lith, M.; Hartigan, N.; Hatch, J.; Benham, A.M. PDILT, a divergent testis-specific protein disulfide isomerase with a non-classical SXXC motif that engages in disulfide-dependent interactions in the endoplasmic reticulum (2005), J. Biol. Chem., 280, 1376-1383.
[Li 2005] Li, S.J.; Hong, X.G.; Shi, Y.Y.; Li, H.; Wang, C.C. Annular arrangement and collaborative actions of four domains of protein disulfide isomerase - A small angle X-ray scattering study in solution (2005), J. Biol. Chem., 281, 6581-6588.
[Pandhare 2004] Pandhare, J.; Deshpande, V. Both chaperone and isomerase functions of protein disulfide isomerase are essential for acceleration of the oxidative refolding and reactivation of dimeric alkaline protease inhibitor (2004), Protein Sci., 13, 2493-2501.
[Yeh 2007] Yeh, S.M.; Koon, N.; Squire, C.; Metcalf, P. Structures of the dimerization domains of the Escherichia coli disulfide-bond isomerase enzymes DsbC and DsbG (2007), Acta Crystallogr. Sect. D, 63, 465-471.
[Maattanen 2006] Maattanen, P.; Kozlov, G.; Gehring, K.; Thomas, D.Y. ERp57 and PDI: multifunctional protein disulfide isomerases with similar domain architectures but differing substrate-partner associations (2006), Biochem. Cell Biol., 84, 881-889.
[Bell 2007] Bell, S.E.; Shah, C.M.; Gordge, M.P. Protein disulfide-isomerase mediates delivery of nitric oxide redox derivatives into platelets (2007), Biochem. J., 403, 283-288.
[Ado 2006] Ado, K.; Takeda, N.; Kikuchi, M.; Taniguchi, Y. The pressure effect on the structure and functions of protein disulfide isomerase (2006), Biochim. Biophys. Acta, 1764, 586-592.
[Mouray 2007] Mouray, E.; Moutiez, M.; Girault, S.; Sergheraert, C.; Florent, I.; Grellier, P. Biochemical properties and cellular localization of Plasmodium falciparum protein disulfide isomerase (2007), Biochimie, 89, 337-346.
[Ellerman 2006] Ellerman, D.A.; Myles, D.G.; Primakoff, P. A role for sperm surface protein disulfide isomerase activity in gamete fusion: evidence for the participation of ERp57 (2006), Dev. Cell, 10, 831-837.
[Hiroi 2006] Hiroi, T.; Okada, K.; Imaoka, S.; Osada, M.; Funae, Y. Bisphenol A binds to protein disulfide isomerase and inhibits its enzymatic and hormone-binding activities (2006), Endocrinology, 147, 2773-2780.
[Mueller 2008] Mueller, J.; Naguleswaran, A.; Mueller, N.; Hemphill, A. Neospora caninum: Functional inhibition of protein disulfide isomerase by the broad-spectrum anti-parasitic drug nitazoxanide and other thiazolides (2008), Exp. Parasitol., 118, 80-88.
[Wang 2007] Wang, Z.Q.; Han, Y.H.; Shao, X.X.; Chi, C.W.; Guo, Z.Y. Molecular cloning, expression and characterization of protein disulfide isomerase from Conus marmoreus (2007), FEBS J., 274, 4778-4787.
[Knizetova 2006] Knizetova, P.; Vancova, I.; Kocakova, P.; Slovak, M.; Proost, P.; Kopacek, J. New member of the protein disulfide isomerase (PDI) family identified in Amblyomma variegatum tick (2006), Insect Biochem. Mol. Biol., 36, 943-953.
[Mahajan 2006] Mahajan, B.; Noiva, R.; Yadava, A.; Zheng, H.; Majam, V.; Mohan, K.V.; Moch, J.K.; Haynes, J.D.; Nakhasi, H.; Kumar, S. Protein disulfide isomerase assisted protein folding in malaria parasites (2006), Int. J. Parasitol., 36, 1037-1048.
[Gruber 2007] Gruber, C.W.; Cemazar, M.; Clark, R.J.; Horibe, T.; Renda, R.F.; Anderson, M.A.; Craik, D.J. A novel plant protein-disulfide isomerase involved in the oxidative folding of cystine knot defense proteins (2007), J. Biol. Chem., 282, 20435-20446.
[Nohara 2007] Nohara, D.; Hizikata, H.; Asami, O. Enhancement of the activity of renatured lysozyme by protein disulfide isomerase (2007), J. Biosci. Bioeng., 104, 235-237.
[Kim 2006] Kim, S.J.; Choi, Y.S.; Kim, H.G.; Park, E.H.; Lim, C.J. Cloning, characterization and regulation of a protein disulfide isomerase from the fission yeast Schizosaccharomyces pombe (2006), Mol. Biol. Rep., 33, 187-196.
[Schultz-Norton 2006] Schultz-Norton, J.R.; McDonald, W.H.; Yates, J.R.; Nardulli, A.M. Protein disulfide isomerase serves as a molecular chaperone to maintain estrogen receptor alpha structure and function (2006), Mol. Endocrinol., 20, 1982-1995.
[Hong 2007] Hong, B.X.; Soong, L. Identification and enzymatic activities of four protein disulfide isomerase (PDI) isoforms of Leishmania amazonensis (2007), Parasitol. Res., 102, 437-446.
[Shimada 2007] Shimada, H.; Mochizuki, M.; Ogura, K.; Froehlich, J.E.; Osteryoung, K.W.; Shirano, Y.; Shibata, D.; Masuda, S.; Mori, K.; Takamiya, K. Arabidopsis cotyledon-specific chloroplast biogenesis factor CYO1 is a protein disulfide isomerase (2007), Plant Cell, 19, 3157-3169.
[Raturi 2008] Raturi, A.; Miersch, S.; Hudson, J.W.; Mutus, B. Platelet microparticle-associated protein disulfide isomerase promotes platelet aggregation and inactivates insulin (2008), Biochim. Biophys. Acta, 1778, 2790-2796.
[Wang 2008a] Wang, L.; Shimizu, Y.; Mizunaga, T.; Matsumoto, S.; Otsuka, Y. Expression, purification and characterization of yeast protein disulfide isomerase produced by a recombinant baculovirus-mediated silkworm, Bombyx mori, pupae expression system (2008), Biotechnol. Lett., 30, 625-630.
[Hernandez 2008] Hernandez, G.; Anderson, J.S.; LeMaster, D.M. Electrostatic stabilization and general base catalysis in the active site of the human protein disulfide isomerase a domain monitored by hydrogen exchange (2008), ChemBioChem, 9, 768-778.
[Kamauchi 2008] Kamauchi, S.; Wadahama, H.; Iwasaki, K.; Nakamoto, Y.; Nishizawa, K.; Ishimoto, M.; Kawada, T.; Urade, R. Molecular cloning and characterization of two soybean protein disulfide isomerases as molecular chaperones for seed storage proteins (2008), FEBS J., 275, 2644-2658.
[Reinhardt 2008] Reinhardt, C.; von Bruehl, M.L.; Manukyan, D.; Grahl, L.; Lorenz, M.; Altmann, B.; Dlugai, S.; Hess, S.; Konrad, I.; Orschiedt, L.; Mackman, N.; Ruddock, L.; Massberg, S.; Engelmann, B. Protein disulfide isomerase acts as an injury response signal that enhances fibrin generation via tissue factor activation (2008), J. Clin. Invest., 118, 1110-1122.
[Persson 2008] Persson, E. Protein disulfide isomerase has no stimulatory chaperone effect on factor X activation by factor VIIa-soluble tissue factor (2008), Thromb. Res., 123, 171-176.
[Akama 2010] Akama, K.; Horikoshi, T.; Sugiyama, A.; Nakahata, S.; Akitsu, A.; Niwa, N.; Intoh, A.; Kakui, Y.; Sugaya, M.; Takei, K.; Imaizumi, N.; Sato, T.; Matsumoto, R.; Iwahashi, H.; Kashiwabara, S.; Baba, T.; Nakamura, M.; Toda, T. Protein disulfide isomerase-P5, down-regulated in the final stage of boar epididymal sperm maturation, catalyzes disulfide formation to inhibit protein function in oxidative refolding of reduced denatured lysozyme (2010), Biochim. Biophys. Acta, 1804, 1272-1284.
[Pal 2010] Pal, R.; Gonzalez, V.; Narayan, M. Reshuffling activity of protein disulfide isomerase reduces refolding yield in the structure-forming step of the oxidative protein folding reaction (2010), Chem. Lett., 39, 263-265.
[Iwasaki 2009] Iwasaki, K.; Kamauchi, S.; Wadahama, H.; Ishimoto, M.; Kawada, T.; Urade, R. Molecular cloning and characterization of soybean protein disulfide isomerase family proteins with nonclassic active center motifs (2009), FEBS J., 276, 4130-4141.
[Okada 2010] Okada, K.; Hashimoto, S.; Imaoka, S. Biological functions of protein disulfide isomerase as a target of phenolic endocrine-disrupting chemicals (2010), J. Health Sci., 56, 1-13.
[Serve 2010] Serve, O.; Kamiya, Y.; Maeno, A.; Nakano, M.; Murakami, C.; Sasakawa, H.; Yamaguchi, Y.; Harada, T.; Kurimoto, E.; Yagi-Utsumi, M.; Iguchi, T.; Inaba, K.; Kikuchi, J.; Asami, O.; Kajino, T.; Oka, T.; Nakasako, M.; Kato, K. Redox-dependent domain rearrangement of protein disulfide isomerase coupled with exposure of its substrate-binding hydrophobic surface (2010), J. Mol. Biol., 396, 361-374.
[Mares 2009] Mares, R.E.; Magana, P.D.; Melendez-Lopez, S.G.; Licea, A.F.; Cornejo-Bravo, J.M.; Ramos, M.A. Oxidative folding and reductive activities of EhPDI, a protein disulfide isomerase from Entamoeba histolytica (2009), Parasitol. Int., 58, 311-313.
[Fernandes 2011] Fernandes, M.M.; Gomes, A.C.; Vasconcelos, A.; Munteanu, F.D.; Tzanov, T.; Goncalves, M.S.; End, N.; Schoening, K.U.; Guebitz, G.M.; Cavaco-Paulo, A. Protein disulphide isomerase-assisted functionalization of keratin-based matrices (2011), Appl. Microbiol. Biotechnol., 90, 1311-1321.
[Popescu 2010] Popescu, N.I.; Lupu, C.; Lupu, F. Extracellular protein disulfide isomerase regulates coagulation on endothelial cells through modulation of phosphatidylserine exposure (2010), Blood, 116, 993-1001.
[Ramos 2011] Ramos, M.A.; Mares, R.E.; Magana, P.D.; Rivas, I.D.; Melendez-Lopez, S.G. Entamoeba histolytica: biochemical characterization of a protein disulfide isomerase (2011), Exp. Parasitol., 128, 76-81.
[Dickerhof 2011] Dickerhof, N.; Kleffmann, T.; Jack, R.; McCormick, S. Bacitracin inhibits the reductive activity of protein disulfide isomerase by disulfide bond formation with free cysteines in the substrate-binding domain (2011), FEBS J., 278, 2034-2043.
[Wang 2010] Wang, C.; Chen, S.; Wang, X.; Wang, L.; Wallis, A.K.; Freedman, R.B.; Wang, C.C. Plasticity of human protein disulfide isomerase: evidence for mobility around the X-linker region and its functional significance (2010), J. Biol. Chem., 285, 26788-26797.
[Taylor 2011] Taylor, M.; Banerjee, T.; Ray, S.; Tatulian, S.A.; Teter, K. Protein-disulfide isomerase displaces the cholera toxin A1 subunit from the holotoxin without unfolding the A1 subunit (2011), J. Biol. Chem., 286, 22090-22100.
[Onda 2011] Onda, Y.; Nagamine, A.; Sakurai, M.; Kumamaru, T.; Ogawa, M.; Kawagoe, Y. Distinct roles of protein disulfide isomerase and P5 sulfhydryl oxidoreductases in multiple pathways for oxidation of structurally diverse storage proteins in rice (2011), Plant Cell, 23, 210-223.
[Fan 2018] Fan, F.; Zhang, Y.; Wang, S.; Han, Y.; Wang, L.; Lu, D. Characterization of the oxidative protein folding activity of a unique plant oxidoreductase, Arabidopsis protein disulfide isomerase-11 (2018), Biochem. Biophys. Res. Commun., 495, 1041-1047 .
[Remelli 2017] Remelli, W.; Santabarbara, S.; Carbonera, D.; Bonomi, F.; Ceriotti, A.; Casazza, A.P. Iron binding properties of recombinant class a protein disulfide isomerase from Arabidopsis thaliana (2017), Biochemistry, 56, 2116-2125 .
[Freedman 2017] Freedman, R.B.; Desmond, J.L.; Byrne, L.J.; Heal, J.W.; Howard, M.J.; Sanghera, N.; Walker, K.L.; Wallis, A.K.; Wells, S.A.; Williamson, R.A.; Roemer, R.A. Something in the way she moves The functional significance of flexibility in the multiple roles of protein disulfide isomerase (PDI) (2017), Biochim. Biophys. Acta, 1865, 1383-1394 .
[Onda 2014] Onda, Y.; Kobori, Y. Differential activity of rice protein disulfide isomerase family members for disulfide bond formation and reduction (2014), FEBS Open Bio, 4, 730-734 .
[Watanabe 2014] Watanabe, M.M.; Laurindo, F.R.; Fernandes, D.C. Methods of measuring protein disulfide isomerase activity a critical overview (2014), Front. Chem., 2, 73 .
[Caba 2018] Caba, C.; Khan, H.; Auld, J.; Ushioda, R.; Araki, K.; Nagata, K.; Mutus, B. Conserved residues Lys57 and Lys401 of protein disulfide isomerase maintain an active site conformation for optimal activity Implications for post-translational regulation (2018), Front. Mol. Biosci., 5, 18 .
[Selles 2017] Selles, B.; Zannini, F.; Couturier, J.; Jacquot, J.P.; Rouhier, N. Atypical protein disulfide isomerases (PDI) Comparison of the molecular and catalytic properties of poplar PDI-A and PDI-M with PDI-L1A (2017), PLoS ONE, 12, e0174753 .
[Yang 2014] Yang, S.; Wang, X.; Cui, L.; Ding, X.; Niu, L.; Yang, F.; Wang, C.; Wang, C.C.; Lou, J. Compact conformations of human protein disulfide isomerase (2014), PLoS ONE, 9, e103472 .
[Kaplan 2015] Kaplan, A.; Gaschler, M.M.; Dunn, D.E.; Colligan, R.; Brown, L.M.; Palmer, A.G.; Lo, D.C.; Stockwell, B.R. Small molecule-induced oxidation of protein disulfide isomerase is neuroprotective (2015), Proc. Natl. Acad. Sci. USA, 112, E2245-E2252 .
[Wang 2017] Wang, L.; Wang, X.; Ren, Z.; Tang, W.; Zou, Q.; Wang, J.; Chen, S.; Zhang, H.; Xu, A. Oxidative folding of conopeptides modified by Conus protein disulfide isomerase (2017), Protein J., 36, 407-416 .
[Yagi-Utsumi 2015] Yagi-Utsumi, M.; Satoh, T.; Kato, K. Structural basis of redox-dependent substrate binding of protein disulfide isomerase (2015), Sci. Rep., 5, 13909 .
[Leader 2015] Leader, A.; Mor-Cohen, R.; Ram, R.; Sheptovitsky, V.; Seligsohn, U.; Rosenberg, N.; Lahav, J. The role of protein disulfide isomerase in the post-ligation phase of beta3 integrin-dependent cell adhesion (2015), Thromb. Res., 136, 1259-1265 .